Drug: Sulfadimidine sodium
KEGG drug D08539
Also called: Sulfamethazine sodium salt; Intradine (TN); Sulfadimidin (TN)

[Properties]
* Formula: C12H13N4O2S. Na
* Exact mass: 300.0657
* Mol weight: 300.31

[Efficacy]
* Antibacterial

[Targets]
* dihydropteroate synthase

[Class]
* Antibacterial
* DG01787  Sulfonamide antibacterial
* DG01784  Short-acting sulfonamide

[Classification]
* Anatomical Therapeutic Chemical (ATC) classification > J ANTIINFECTIVES FOR SYSTEMIC USE > J01 ANTIBACTERIALS FOR SYSTEMIC USE > J01E SULFONAMIDES AND TRIMETHOPRIM > J01EB Short-acting sulfonamides > J01EB03 Sulfadimidine
* Drug groups > Antibacterial > DG01787  Sulfonamide antibacterial > DG01784  Short-acting sulfonamide > DG00597  Sulfadimidine
* Antimicrobials > Antibacterials > Folic acid biosynthesis inhibitor > Short-acting sulfonamide

[Comment]
* ATC code: J01EB03
* Chemical structure group: DG00597

[Cross-references]
* CAS: 1981-58-4
* PubChem: 96025224
* LigandBox: D08539
* NIKKAJI: J220.079A
